Candidate Homo sapiens genes, from OCR of the figure and alias matching: MPO, TAM, CD36
Candidate Mus musculus genes, from OCR of the figure and alias matching: fa, Mpo, Cd36

Caption: Oxidative machinery of PMN-MDSC include MPO and superoxide produced by NADPH oxidase (NOX2) support the generation of a large variety of oxidized lipids. Oxidized fatty acids (oxFA) undergo esterification to triglycerides (TAG) and various phospholipids (PL). oxTAG can be transferred to DC where they undergo degradation and oxidatively truncated FA are then incorporated into LD. Electrophilic LD bind HSP70 and prevent the transfer to the cell surface of peptide-MHC class I complexes formed in lysosomes and endosomes during vacuolar pathway of cross-presentation; thus inhibiting cross-present tumor antigens by DC. Formation of LD containing oxFA can also be mediated by activation of ER stress and spliced XBP1. In PMN-MDSC, accumulation of oxidized lipids result in increased biosynthesis of PGE2 and plasmalogens leading to enhanced suppressive activity of these cells. Plasmalogens promote reactivation of dormant tumor cells. Oxidized LDL signal in PMN-MDSC and TAM via several receptors to potentiate suppressive activity of these cells, which include up-regulation of arginase 1, NO production, secretion of immune suppressive cytokines.
Paper: Myeloid-cell derived oxidized lipids and regulation of the tumor microenvironment. Kristin C. Hicks, et al. Cancer Res. ;82(2):187-194. PMC8770601, F2
Pathway figure: Effect of oxidized lipids of function of myeloid cells in cancer
